EC 2.1.1.363: pre-sodorifen synthase

Class: Transferases (EC 2.-.-.-) > Transferring one-carbon groups (EC 2.1.-.-) > Methyltransferases (EC 2.1.1.-)
Reaction catalysed:
- (2E,6E)-farnesyl diphosphate + S-adenosyl-L-methionine = pre-sodorifen diphosphate + S-adenosyl-L-homocysteine + H(+)
Rhea reactions: (2E,6E)-farnesyl diphosphate + S-adenosyl-L-methionine = pre-sodorifen diphosphate + S-adenosyl-L-homocysteine + H(+) (RHEA:60120)
Comments:
- The enzyme, characterized from the bacterium Serratia plymuthica, participates in biosynthesis of sodorifen.

Swiss-Prot proteins (1 in 1 organisms):
- Serratia plymuthica (strain 4Rx13): sodC (P0DYA2)
